Coenzyme A biosynthesis in Clostridioides difficile (strain 630) (Peptoclostridium difficile)

Class: Cofactor biosynthesis

Sub-pathway: CoA from (R)-pantothenate
Step 1 of 5: Type III pantothenate kinase, gene coaX (CD630_35550), UniProt Q181F7, EC 2.7.1.33
  (R)-pantothenate + ATP = (R)-4'-phosphopantothenate + ADP + H(+) [RHEA:16373]
  Cofactors: NH4(+), K(+)
  Location: Cytoplasm
  Evidence for the pathway: by sequence model
